RHEA:12568: 4-nitrophenol 2-monooxygenase

Enzyme classification: EC 1.14.13.29, 4-nitrophenol 2-monooxygenase
Equation: 4-nitrophenol + NADH + O2 + H(+) = 4-nitrocatechol + NAD(+) + H2O
Participants:
- 4-nitrophenol [4-nitrophenolate]: CHEBI:57917; formula C6H4NO3, charge -1; SMILES O=[N+]([O-])c1ccc([O-])cc1
- NADH [NADH(2−)]: CHEBI:57945; formula C21H27N7O14P2, charge -2; SMILES NC(=O)C1=CN([C@@H]2O[C@H](COP(=O)([O-])OP(=O)([O-])OC[C@H]3O[C@@H](n4cnc5c(N)ncnc54)[C@H](O)[C@@H]3O)[C@@H](O)[C@H]2O)C=CC1
- O2 [dioxygen]: CHEBI:15379; formula O2, charge 0; SMILES O=O
- H(+) [hydron]: CHEBI:15378; formula H, charge 1; SMILES [H+]
- 4-nitrocatechol [2-hydroxy-4-nitrophenolate]: CHEBI:57730; formula C6H4NO4, charge -1; SMILES O=[N+]([O-])c1ccc([O-])c(O)c1
- NAD(+) [NAD(1−)]: CHEBI:57540; formula C21H26N7O14P2, charge -1; SMILES NC(=O)c1ccc[n+]([C@@H]2O[C@H](COP(=O)([O-])OP(=O)([O-])OC[C@H]3O[C@@H](n4cnc5c(N)ncnc54)[C@H](O)[C@@H]3O)[C@@H](O)[C@H]2O)c1
- H2O [water]: CHEBI:15377; formula H2O, charge 0; SMILES O
Reaction SMILES (left to right): O=[N+]([O-])C1=CC=C([O-])C=C1.NC(=O)C1=CN([C@@H]2O[C@H](COP(=O)([O-])OP(=O)([O-])OC[C@H]3O[C@@H](N4C=NC5=C4N=CN=C5N)[C@H](O)[C@@H]3O)[C@@H](O)[C@H]2O)C=CC1.O=O.[H+]>>O=[N+]([O-])C1=CC=C([O-])C(O)=C1.NC(=O)C1=CC=C[N+]([C@@H]2O[C@H](COP(=O)([O-])OP(=O)([O-])OC[C@H]3O[C@@H](N4C=NC5=C4N=CN=C5N)[C@H](O)[C@@H]3O)[C@@H](O)[C@H]2O)=C1.[H]O[H]
Status: approved, chemically balanced.
Gene Ontology function: GO:0018601 4-nitrophenol 2-monooxygenase activity
Cross-references: MetaCyc 4-NITROPHENOL-2-MONOOXYGENASE-RXN; KEGG R03023

Enzymes curated in Swiss-Prot (3 proteins, 2 organisms):
- Rhodococcus opacus (Nocardia opaca): npcA, 4-nitrophenol 4-monooxygenase/4-nitrocatechol 2-monooxygenase, oxygenase component (Q6F4M8; experimental; PMID:9647818); npcB, 4-nitrophenol 4-monooxygenase/4-nitrocatechol 2-monooxygenase, reductase component (Q6F4M9; experimental; PMID:9647818)
- Rhodococcus sp: nphA1, 4-nitrophenol 2-monooxygenase, oxygenase component (Q8RQQ0; experimental; PMID:18805976)

Literature: PMID:9647818, PMID:18805976, PMID:6477623
